# Emricasan (USAN/INN)
KEGG drug D10004

Properties
Formula: C26H27F4N3O7
Exact mass: 569.1785
Mol weight: 569.50

Efficacy
Anti-inflammatory, Caspase 1 inhibitor

Targets
CASP1

Classification
Target-based classification of drugs > Peptidases and inhibitors > Cysteine peptidases > Caspase family > CASP1

Comment
Prevention of fibrosis and inflammation in chronic liver disease

Cross-references
CAS: 254750-02-2
PubChem: 135626725
LigandBox: D10004
